Regulated entity: RELB
Type: protein
Organism: Homo sapiens
Identifier: Q01201
Protein name: Transcription factor RelB

Curated causal relations that act on it:
1. NFKB2 (Nuclear factor NF-kappa-B p100 subunit) up-regulates the activity of RELB by binding.
  Evidence (PMID 19098713; Homo sapiens): The map3k14-activated chuk/ikka homodimer phosphorylates nfkb2/p100 associated with relb, inducing its proteolytic processing to nfkb2/p52 and the formation of nf-kappa-b relb-p52 complexes. The nf-kappa-b heterodimeric relb-p52 complex is a transcriptional activator.